ATP6V1C1 (Homo sapiens): relations recorded in Comparative Toxicogenomics Database
This database curates links between chemicals and genes. Its gene-to-gene pairs are inferred by rule, often only because both genes are linked to the same chemical, so the cited papers may not show a direct effect.

ATP6V1C1 has its expression controlled by FGF2 [PMID 37664457]; NOG [PMID 27188386]; PIK3CA [PMID 20453058].
ATP6V1C1 is affected by 14-Deoxy-11,12-didehydroandrographolide [PMID 22101062]; 2,3,7,8-tetrachlorodibenzodioxine [PMID 23152189]; 2,4,6-tribromophenol [PMID 31675489]; 2,4-dibromophenyl 2,4,6-tribromophenyl ether [PMID 31675489]; 4,4'-sulfonyldiphenol [PMID 34186270]; Copper [PMID 20971185]; Resveratrol [PMID 23557933]; Selenium [PMID 19244175]; Vitamin E [PMID 19244175]; Zinc deficiency [PMID 18593933]; acrylamide [PMID 32763439]; aflatoxin M1 [PMID 30928695]; aristolochic acid A [PMID 33212167]; benzo[a]pyrene [PMID 27901495]; bisphenol A [PMID 25181051, 29275510, 35479511]; bisphenol F [PMID 34186270]; copper(II) oxide [PMID 22077320]; copper(II) sulfate [PMID 19549813]; cyclosporin A [PMID 27989131]; decabromodiphenyl ether [PMID 31675489]; dorsomorphin [PMID 27188386]; doxorubicin [PMID 29803840]; formaldehyde [PMID 23649840]; hydralazine [PMID 17183730]; ivermectin [PMID 32959892].
ATP6V1C1 is affected by mercury dibromide [PMID 26272509, 27188386]; methyl methanesulfonate [PMID 23649840]; methylmercury chloride [PMID 28001369]; nickel atom [PMID 23195993]; phenylmercury acetate [PMID 26272509]; quercetin [PMID 14750173, 15309432]; rotenone [PMID 31648047]; sunitinib [PMID 31533062]; tert-butyl hydroperoxide [PMID 15336504]; trichostatin A [PMID 28542535]; valproic acid [PMID 17183730, 23179753, 25979313, 26272509, 27188386, 28001369].